beta-D-Glc-(1->4)-beta-D-Glc-(1->3)-alpha-D-Gal-diphosphoundecaprenol (cpd47274) in ModelSEED biochemistry

formula C73H120O22P2, charge -2, mass 1411.685; SMILES C/C=C(/C)CC/C=C(/C)CC/C=C(/C)CC/C=C(/C)CC/C=C(/C)CC/C=C(/C)CC/C=C(/C)CC/C=C(/C)CC/C=C(\C)CC/C=C(\C)CC/C=C(\C)COP(=O)([O-])OP(=O)([O-])O[C@H]1O[C@H](CO)[C@H](O)[C@H](O[C@@H]2O[C@H](CO)[C@@H](O[C@@H]3O[C@H](CO)[C@@H](O)[C@H](O)[C@H]3O)[C@H](O)[C@H]2O)[C@H]1O; InChIKey UUOBPLQNWTZJRI-CDOAACBZSA-L

Synonyms: (glucosyl)2-galactosyl-diphosphoundecaprenol; beta-D-glucosyl-(1->4)-beta-D-glucosyl-(1->3)-alpha-D-galactosyl-diphosphoundecaprenol

MetaCyc CPD-23224

Formed in:
- UDP-glucose + beta-D-Glc-(1->3)-alpha-D-Gal-PP-Und <=> UDP + H+ + beta-D-Glc-(1->4)-beta-D-Glc-(1->3)-alpha-D-Gal-diphosphoundecaprenol (rxn58204)
Consumed in:
- Acetyl-CoA + beta-D-Glc-(1->4)-beta-D-Glc-(1->3)-alpha-D-Gal-diphosphoundecaprenol <=> CoA + 6-O-acetyl-beta-D-Glc-(1->4)-beta-D-Glc-(1->3)-alpha-D-Gal-PP-Und (rxn59629)